Benzoate degradation in Escherichia coli ED1a
Subsystem of iECED1_1282, a genome-scale metabolic model of Escherichia coli ED1a. It holds 1 reaction and 1 gene.

1. 3-oxoadipyl-CoA thiolase (3OXCOAT), EC 2.3.1.16, 2.3.1.174
   CoA + 3-Oxoadipyl-CoA => Acetyl-CoA + Succinyl-CoA  (cytosol)
   Genes: yqeF [ECED1_3301]
   Rhea 19482, 19483; KEGG R00829; MetaNetX MNXR94967